Pathway figure: Schematic diagram illustrating the induction of autophagy in Laodelphax striatellus by rice stripe virus (RSV) glycoprotein through activation of the Toll7 immune pathway
Paper: A Plant Virus Glycoprotein Induces Autophagy by Activating the Toll7 Immune Pathway in Its Insect Vector. Yu‐Juan He, et al. Mol Plant Pathol. 2026 Apr;27(4). PMC13071176, F8

Caption: Schematic diagram illustrating the induction of autophagy in Laodelphax striatellus by rice stripe virus (RSV) glycoprotein through activation of the Toll7 immune pathway. This study elucidates a novel molecular mechanism wherein RSV glycoprotein Gc interacts with the TIR domain of Toll7, leading to the activation of the Toll7 receptor. This interaction subsequently inhibits the intracellular PI3K‐Akt‐TOR signalling cascade, thereby inducing autophagy. This autophagic response plays a critical role in inhibiting persistent RSV infection in L. striatellus. The schematic was created using Figdraw software
